Nitrate reduction (denitrification): steps and enzymes across species

Class: Nitrogen metabolism. Curated in 22 organisms.

Regulators:
- Nitric oxide reductase transcription regulator NorR1, 1 protein
- Nitric oxide reductase transcription regulator NorR2, 1 protein

Sub-pathway: dinitrogen from nitrate
Step 1 of 4:
- Nitrate reductase (EC 1.7.5.1), 2 proteins: nitrate + a quinol = a quinone + nitrite + H2O
- Nitrate reductase (EC 1.7.-.-), 1 protein
- Assimilatory nitrate reductase catalytic subunit (EC 1.7.-.-), 1 protein
Step 2 of 4:
- Copper-containing nitrite reductase (EC 1.7.2.1), 8 proteins: nitric oxide + Fe(III)-[cytochrome c] + H2O = Fe(II)-[cytochrome c] + nitrite + 2 H(+)
Step 3 of 4:
- Nitric oxide reductase subunit B (EC 1.7.2.5), 2 proteins: nitrous oxide + 2 Fe(III)-[cytochrome c] + H2O = 2 nitric oxide + 2 Fe(II)-[cytochrome c] + 2 H(+)
Step 4 of 4:
- Nitrous-oxide reductase (EC 1.7.2.4), 12 proteins: N2 + 2 Fe(III)-[cytochrome c] + H2O = nitrous oxide + 2 Fe(II)-[cytochrome c] + 2 H(+)
